Mode of action of mRNA vaccines
The dawn of mRNA vaccines: The COVID-19 case. Rein Verbeke, et al. J Control Release. 2021 Mar 30 ;333:511-520. PMC8008785, F3

The mode of action of mRNA vaccines. (a –at the injection site) Upon endocytosis by muscle-resident cells, mRNA LNPs trigger a transient inflammatory response recruiting neutrophils, monocytes and DCs to the injection site. Local and recruited APC subsets transiently express the S protein mRNA and undergo maturation in response to innate immune sensing of the mRNA. The migration of targeted/activated APCs and direct lymphatic transport of mRNA LNPs and cell debris containing S proteins, brings the S antigen to B cells and T cells in draining lymph nodes. (b – at the cellular level) To avoid lysosomal degradation, mRNA must escape the endosomes and binds to ribosomes, known as a complex and rate-limiting process, which is facilitated by the ionizable LNP carrier. After translation and transport of S proteins through the endoplasmatic reticulum and Golgi apparatus, S proteins are exposed as prefusion-stabilized trimer constructs at the cell surface. This membrane-bound S antigen can efficiently be recognized and internalized by B cells, which leads to a series of events activating B cells responses towards neutralizing antibody generation against the S protein. Moreover, the expressed S antigens can gain access to the MHC class I antigen presentation pathway to prime CD8+ T cells that can eliminate infected cells, while recycling mechanisms allow the presentation of antigenic epitopes in MHC-II complexes to CD4+ helper T cells, especially needed to promote the antibody production by providing B cell help. Abbreviations: APC; Antigen presenting cell, RBD; Receptor binding domain, MHC; major histocompatibility complex.

Possible Homo sapiens genes, matched automatically to the figure's text: APC, CD8A, CD8B, CD4
